One lipid class (a kind of Glycerophosphoethanolamine), from SwissLipids.
SMILES: [NH3+]CCOP([O-])(=O)OCC(CO[*])O[*]

Name of this entry: Monoalkylglycero-3-phosphoethanolamine.